Organism: Drosophila grimshawi (Hawaiian fruit fly) (Idiomyia grimshawi)

Member: Ubiquinone biosynthesis protein COQ4 homolog, mitochondrial, gene GH14907, UniProt B4J252, EC 4.1.1.130
  a 4-hydroxy-3-methoxy-5-(all-trans-polyprenyl)benzoate + H(+) = a 2-methoxy-6-(all-trans-polyprenyl)phenol + CO2 [RHEA:81179]
  Cofactors: Zn(2+)
  Location: Mitochondrion inner membrane; Peripheral membrane protein; Matrix side
  Function: Lyase that catalyzes the C1-decarboxylation of 4-hydroxy-3-methoxy-5-(all-trans-polyprenyl)benzoic acid into 2-methoxy-6-(all-trans-polyprenyl)phenol during ubiquinone biosynthesis.
  Evidence for the pathway: by sequence model

Pathway: ubiquinone biosynthesis (cofactor biosynthesis) in Drosophila grimshawi (Hawaiian fruit fly) (Idiomyia grimshawi).
